Organism: Halalkalibacterium halodurans (strain ATCC BAA-125 / DSM 18197 / FERM 7344 / JCM 9153 / C-125) (Bacillus halodurans)

Sub-pathway: alpha-ribazole from 5,6-dimethylbenzimidazole
Step 1 of 2: Nicotinate-nucleotide--dimethylbenzimidazole phosphoribosyltransferase, gene cobT (BH0284), UniProt Q9KG31, EC 2.4.2.21
  5,6-dimethylbenzimidazole + nicotinate beta-D-ribonucleotide = alpha-ribazole 5'-phosphate + nicotinate + H(+) [RHEA:11196]
  Function: Catalyzes the synthesis of alpha-ribazole-5'-phosphate from nicotinate mononucleotide (NAMN) and 5,6-dimethylbenzimidazole (DMB).
  Evidence for the pathway: by sequence model

Pathway: alpha-ribazole biosynthesis (nucleoside biosynthesis) in Halalkalibacterium halodurans (strain ATCC BAA-125 / DSM 18197 / FERM 7344 / JCM 9153 / C-125) (Bacillus halodurans).
